DIBOA-glucoside
KEGG compound C15772
Also called: 2,4-Dihydroxy-1,4-benzoxazin-3-one glucoside; (2R)-4-Hydroxy-3-oxo-3,4-dihydro-2H-1,4-benzoxazin-2-yl beta-D-glucopyranoside

Properties:
  Formula: C14H17NO9
  Exact mass: 343.0903
  Mol weight: 343.29

Reactions:
  UDP-glucose + DIBOA <=> UDP + DIBOA-glucoside (R07426, EC 2.4.1.202)
  DIBOA-glucoside + 2-Oxoglutarate + Oxygen <=> TRIBOA-glucoside + Succinate + CO2 (R08972, EC 1.14.11.59)
  DIBOA-glucoside + H2O <=> DIBOA + D-Glucose (R12209, EC 3.2.1.182)

Pathways:
  Benzoxazinoid biosynthesis (map00402)
  Biosynthesis of various plant secondary metabolites (map00999)
  Metabolic pathways (map01100)
  Biosynthesis of secondary metabolites (map01110)

Modules:
  Benzoxazinoid biosynthesis, indoleglycerol phosphate => DIMBOA-glucoside (M00952)

Classification:
  Secondary metabolites in pathway maps [br08011.html] > Biosynthetic pathways and modules of secondary metabolites

Cross-references:
  PubChem: 47205098
  ChEBI: 80091
  J-GLOBAL: J510.854C
